RHEA:54960: dinor-OPDA + ATP + CoA = dinor-OPDA-CoA + AMP + diphosphate

Left side:
- dinor-OPDA [6-{(1S,5S)-4-oxo-5-[(2Z)-pent-2-en-1-yl]cyclopent-2-en-1-yl}hexanoate]: CHEBI:138432; formula C16H23O3, charge -1; SMILES CC/C=C\C[C@@H]1C(=O)C=C[C@@H]1CCCCCC(=O)[O-]
- ATP [ATP(4−)]: CHEBI:30616; formula C10H12N5O13P3, charge -4; SMILES Nc1ncnc2c1ncn2[C@@H]1O[C@H](COP(=O)([O-])OP(=O)([O-])OP(=O)([O-])[O-])[C@@H](O)[C@H]1O
- CoA [coenzyme A(4−)]: CHEBI:57287; formula C21H32N7O16P3S, charge -4; SMILES CC(C)(COP(=O)([O-])OP(=O)([O-])OC[C@H]1O[C@@H](n2cnc3c(N)ncnc32)[C@H](O)[C@@H]1OP(=O)([O-])[O-])[C@@H](O)C(=O)NCCC(=O)NCCS
Right side:
- dinor-OPDA-CoA [(9S,13S)-1a,1b-dinor-12-oxo-10,15-phytodienoyl-CoA(4−)]: CHEBI:138433; formula C37H54N7O18P3S, charge -4; SMILES CC/C=C\C[C@@H]1C(=O)C=C[C@@H]1CCCCCC(=O)SCCNC(=O)CCNC(=O)[C@H](O)C(C)(C)COP(=O)([O-])OP(=O)([O-])OC[C@H]1O[C@@H](n2cnc3c(N)ncnc32)[C@H](O)[C@@H]1OP(=O)([O-])[O-]
- AMP [adenosine 5'-monophosphate(2−)]: CHEBI:456215; formula C10H12N5O7P, charge -2; SMILES Nc1ncnc2c1ncn2[C@@H]1O[C@H](COP(=O)([O-])[O-])[C@@H](O)[C@H]1O
- diphosphate [diphosphate(3−)]: CHEBI:33019; formula HO7P2, charge -3; SMILES O=P([O-])([O-])OP(=O)([O-])O
Reaction SMILES (left to right): CC/C=C\C[C@@H]1C(=O)C=C[C@@H]1CCCCCC(=O)[O-].NC1=NC=NC2=C1N=CN2[C@@H]1O[C@H](COP(=O)([O-])OP(=O)([O-])OP(=O)([O-])[O-])[C@@H](O)[C@H]1O.CC(C)(COP(=O)([O-])OP(=O)([O-])OC[C@H]1O[C@@H](N2C=NC3=C2N=CN=C3N)[C@H](O)[C@@H]1OP(=O)([O-])[O-])[C@@H](O)C(=O)NCCC(=O)NCCS>>CC/C=C\C[C@@H]1C(=O)C=C[C@@H]1CCCCCC(=O)SCCNC(=O)CCNC(=O)[C@H](O)C(C)(C)COP(=O)([O-])OP(=O)([O-])OC[C@H]1O[C@@H](N2C=NC3=C2N=CN=C3N)[C@H](O)[C@@H]1OP(=O)([O-])[O-].NC1=NC=NC2=C1N=CN2[C@@H]1O[C@H](COP(=O)([O-])[O-])[C@@H](O)[C@H]1O.O=P([O-])([O-])OP(=O)([O-])O
Status: approved, chemically balanced.

Enzymes curated in Swiss-Prot (1 proteins, 1 organisms):
- Arabidopsis thaliana (Mouse-ear cress): 4CLL5, Peroxisomal OPC-8:0-CoA ligase 1 (Q84P21; physiological direction left-to-right; experimental; PMID:18267944)

Literature: PMID:18267944
